Regulon: BioQ regulon
Species: Rhodococcus sp. RHA1
Database: RegPrecise 3
Biological process: Biotin biosynthesis
Effector: Biotin
Regulator family: TetR
Regulator locus tag: RHA1_ro01044
Regulog: BioQ - Nocardiaceae
Regulator type: Transcription factor
Regulation mode: repressor
Size: 11 genes in 5 operons
Method: comparative genomics reconstruction; positions are relative to the first gene's start codon

Regulated operons:
- bioQ. Sites: ATTGAACACCGTACAAG at -24 (score 5.5); GTTGAACGGTGTTCACG at -8 (score 5.8). Genes: bioQ (RHA1_ro01044): Biotin repressor, TetR family.
- bioA. Site: CTTGAACGGTGTTCAAC at -59 (score 6.1). Genes: bioA (RHA1_ro01055): Adenosylmethionine-8-amino-7-oxononanoate aminotransferase (EC 2.6.1.62).
- bioY-yhfT-yhfS-bioM-bioN-yhfT. Site: CTTGAACGTCGTTCAAG at -38 (score 5.7). Genes: bioY (RHA1_ro05255): Substrate-specific component BioY of biotin ECF transporter; yhfT (RHA1_ro05256): Long-chain-fatty-acid--CoA ligase (EC 6.2.1.3); yhfS (RHA1_ro05257): acetyl-CoA acetyltransferase; bioM (RHA1_ro05258): ATPase component BioM of energizing module of biotin ECF transporter; bioN (RHA1_ro05259): Transmembrane component BioN of energizing module of biotin ECF transporter; yhfT (RHA1_ro05260): Long-chain-fatty-acid--CoA ligase (EC 6.2.1.3).
- bioB. Sites: CGTGAACACCGTTCAAC at -1 (score 5.9); CTTGTACGGTGTTCAAT at 15 (score 5.1). Genes: bioB (RHA1_ro01043): Biotin synthase (EC 2.8.1.6).
- bioF-bioD. Site: GTTGAACACCGTTCAAG at -26 (score 6.1). Genes: bioF (RHA1_ro01054): 8-amino-7-oxononanoate synthase (EC 2.3.1.47); bioD (RHA1_ro01053): Dethiobiotin synthetase (EC 6.3.3.3).
